MNXR170498: ferruginol monooxygenase

Reaction: reduced [NADPH--hemoprotein reductase] (MNXM1090405) + ferruginol (MNXM53319) + O2 (MNXM735438) = oxidized [NADPH--hemoprotein reductase] (MNXM1090406) + 11-hydroxyferruginol (MNXM745645) + H2O (WATER)
Not balanced or not checked.
Compounds:
- reduced [NADPH--hemoprotein reductase] (MNXM1090405; rheaG:11964)
- ferruginol (MNXM53319; chebi:78274), C20H30O, charge 0, SMILES CC(C)C1=C(O)C=C2C(=C1)CC[C@H]1C(C)(C)CCC[C@]21C
- O2 (MNXM735438; chebi:15379), O2, charge 0, SMILES O=O
- oxidized [NADPH--hemoprotein reductase] (MNXM1090406; rheaG:11965)
- 11-hydroxyferruginol (MNXM745645; chebi:138942), C20H30O2, charge 0, SMILES CC(C)C1=C(O)C(O)=C2C(=C1)CC[C@H]1C(C)(C)CCC[C@]21C
- H2O (WATER; mnx:WATER), H2O, charge 0, SMILES [H]O[H]
EC numbers: 1.14.14.60 (ferruginol monooxygenase)

The same reaction in each source database:
- Rhea 55428: ferruginol + reduced [NADPH--hemoprotein reductase] + O2 = 11-hydroxyferruginol + oxidized [NADPH--hemoprotein reductase] + H2O + H(+)
